IFIT3 (interferon-induced protein with tetratricopeptide repeats 3)
Signalling relations curated in SPIKE. Organism: Homo sapiens.

- Interacts with: IFIT2 (IP) [PMID 16189514]; DEUP1 (Y2H) [PMID 16189514, 17145710]; IFIT1 (IP) [PMID 16189514]; IFIT3 (Y2H) [PMID 16189514]; IFIT3 (Y2H) [PMID 16189514]